# Ovarian Cysts
Organism: Homo sapiens
Source: DisGeNet, disease

Members (34):
AGTR2, AMELY, ANG, ATP6V0D2, C1QB, CACNB3, CDH3, CFD, COL11A1, CYP17A1, FGD2, GABRA1, GKN1, GPR34, IARS2, IHH, MADCAM1, MAGOHB, MFAP2, MS4A1, NFKB1, NMT2, NR2F1, NXPH2, PEX14, PRKN, PTGER4, PTGS1, RPL5, SFRP4, TIMD4, TMBIM4, TMEM59L, TMOD1